Curated chemical-gene interactions, Comparative Toxicogenomics Database
Organism: Canis lupus familiaris

The compound results in increased activity of protein:
- NOS3 (PMID 17438405)

Compound: icariin (MeSH C056599)
